SEZ6L2
Organism: Homo sapiens
Identifier: Q6UXD5
Protein name: Seizure 6-like protein 2

Regulation collected from pathway and interaction resources:
- Signalling regulators without a cited paper, each activates SEZ6L2: SGK1 [KEGG]
- Transcription factors without a cited paper, each regulates transcription of SEZ6L2: E2F1 [PAZAR, RegNetwork, TRED, DoRothEA confidence A]

Intercellular roles and location: cell surface, extracellular, intracellular, plasma membrane, plasma membrane transmembrane, receptor, transmembrane